Transcription factor: LIMD1 (LIM domain containing 1)
Species: Homo sapiens
Database: OmniPath curated transcription factor targets

Targets, with the resources that list them (1):
- HIF1A (hypoxia inducible factor 1 subunit alpha): CollecTRI, TRRUST; PMID 22286099
